Organism: Escherichia coli O157:H7 (strain EC4115 / EHEC)

Member: L-rhamnose mutarotase, gene rhaM (ECH74115_5353), UniProt B5YZ38, EC 5.1.3.32
  alpha-L-rhamnose = beta-L-rhamnose [RHEA:25584]
  Location: Cytoplasm
  Function: Involved in the anomeric conversion of L-rhamnose.
  Evidence for the pathway: by sequence model

Pathway: L-rhamnose metabolism (carbohydrate metabolism) in Escherichia coli O157:H7 (strain EC4115 / EHEC).
